Xanthotoxol
KEGG compound C00841
Also called: 8-Hydroxypsoralen; 8-Hydroxyfuranocoumarin

Properties
* Formula: C11H6O4
* Exact mass: 202.0266
* Mol weight: 202.16

Reactions
* S-Adenosyl-L-methionine + Xanthotoxol <=> S-Adenosyl-L-homocysteine + Xanthotoxin (R02982, EC 2.1.1.70)
* Psoralen + NADPH + Oxygen + H+ <=> Xanthotoxol + NADP+ + H2O (R08999, EC 1.14.14.-)
* Xanthotoxol <=> 5,8-Dihydroxypsoralen (R12887)

Pathways
* Biosynthesis of various plant secondary metabolites (map00999)
* Biosynthesis of phenylpropanoids (map01061)
* Biosynthesis of secondary metabolites (map01110)

Classification
* Phytochemical compounds > Phenylpropanoids > Coumarins > Furanocoumarins

Cross-references
* CAS: 2009-24-7
* PubChem: 4098
* ChEBI: 15709
* KNApSAcK: C00000582
* J-GLOBAL: J7.847F
